Ozone-induced lung inflammation and role of IL-6 signaling pathway: ozone-associated lung inflammation is primarily driven by lipid ozonation products (LOP) and generation of free radicals primarily in lung epithelial cells
Sex-specific IL-6-associated signaling activation in ozone-induced lung inflammation. Vikas Mishra, et al. Biol Sex Differ. 2016;7:16. PMC4779258, Fig. 6

Schematic of ozone-induced lung inflammation and role of IL-6 signaling pathway: ozone-associated lung inflammation is primarily driven by lipid ozonation products (LOP) and generation of free radicals primarily in lung epithelial cells. LOP and free radicals can further mediate activation of downstream biochemical events and cascades of secondary cellular responses leading to the inflammatory damage. The production of free radicals and LOP can trigger (i) increased expression of IL-6 and STAT3 and (ii) activation of NF-κB and (iii) activation of PI3K/AKT pathway

Candidate Homo sapiens genes, from OCR of the figure and alias matching: IL6, STAT3, JAK2, IL6R
